# Iothalamic acid Predicted Metabolism Pathway new (PW176072)

Organism: Homo sapiens
Category: Metabolic

## Summary
Metabolites of Iothalamic acid are predicted with biotransformer.

## Proteins
Cytochrome P450 3A4 (CYP3A4, P08684)

## Compounds and other labels in the diagram
Liver

## References
PMID 35536252